# BRCA1-cABL complex

Organism: Homo sapiens

## Subunits
Tyrosine-protein kinase ABL1 (ABL1, UniProt P00519), EC 2.7.10.2. Protein kinase that regulates key processes linked to cell growth and survival. Regulates cytoskeleton remodeling during cell differentiation, cell division and cell adhesion. Localizes to dynamic actin structures, and phosphorylates CRK and CRKL, DOK1, and other proteins controlling cytoskeleton dynamics. Regulates DNA repair potentially by activating the proapoptotic pathway when the DNA damage is too severe to be repaired. Phosphorylates PSMA7 that leads to an inhibition of proteasomal activity and cell cycle transition blocks
Breast cancer type 1 susceptibility protein (BRCA1, UniProt P38398), EC 6.3.2.-. E3 ubiquitin-protein ligase that specifically mediates the formation of 'Lys-6'-linked polyubiquitin chains and plays a central role in DNA repair by facilitating cellular responses to DNA damage. It is unclear whether it also mediates the formation of other types of polyubiquitin chains. The E3 ubiquitin-protein ligase activity is required for its tumor suppressor function. The BRCA1-BARD1 heterodimer coordinates a diverse range of cellular pathways such as DNA damage repair, ubiquitination and transcriptional regulation to maintain genomic stability. Regulates centrosomal microtubule nucleation. Required for normal cell cycle progression from G2 to mitosis. Required for appropriate cell cycle arrests after ionizing irradiation in both the S-phase and the G2 phase of the cell cycle. Involved in transcriptional regulation of P21 in response to DNA damage. Required for FANCD2 targeting to sites of DNA damage. May function as a transcriptional regulator. Inhibits lipid synthesis by binding to inactive phosphorylated ACACA and preventing its dephosphorylation. Contributes to homologous recombination repair (HRR) via its direct interaction with PALB2, fine-tunes recombinational repair partly through its modulatory role in the PALB2-dependent loading of BRCA2-RAD51 repair machinery at DNA breaks. Component of the BRCA1-RBBP8 complex which regulates CHEK1 activation and controls cell cycle G2/M checkpoints on DNA damage via BRCA1-mediated ubiquitination of RBBP8.